AMP biosynthesis via de novo pathway in Shewanella woodyi (strain ATCC 51908 / MS32)

Class: Purine metabolism

Sub-pathway: AMP from IMP
Step 1 of 2: Adenylosuccinate synthetase, gene purA (Swoo_4219), UniProt B1KIH9, EC 6.3.4.4
  IMP + L-aspartate + GTP = N(6)-(1,2-dicarboxyethyl)-AMP + GDP + phosphate + 2 H(+) [RHEA:15753]
  Cofactors: Mg(2+)
  Location: Cytoplasm
  Evidence for the pathway: by sequence model
